MNXR199434: nitrobenzene nitroreductase

Reaction: Nitrofurazone (MNXM1370671) + 2 H(+) (MNXM1) + 2 NADPH (MNXM738702) = (E)-{[5-(hydroxyamino)furan-2-yl]methylidene}aminourea (MNXM1559555) + 2 NADP(+) (MNXM5) + H2O (WATER)
Mass and charge balanced.
EC numbers: 1.7.1.16 (nitrobenzene nitroreductase)

The same reaction in each source database:
- MetaCyc RXN-22622: (E)-{[5-(hydroxyamino)furan-2-yl]methylidene}aminourea + 2 NADP+ + H2O <= nitrofurazone + 2 NADPH + 2 H+
